EC 2.1.1.218: tRNA (adenine(9)-N(1))-methyltransferase

Other names: tRNA(m(1)G(9)/m(1)A(9))-methyltransferase; tRNA m(1)A(9)-methyltransferase
Class: Transferases (EC 2.-.-.-) > Transferring one-carbon groups (EC 2.1.-.-) > Methyltransferases (EC 2.1.1.-)
Reaction catalysed:
- adenosine(9) in tRNA + S-adenosyl-L-methionine = N(1)-methyladenosine(9) in tRNA + S-adenosyl-L-homocysteine + H(+)
Rhea reactions: adenosine(9) in tRNA + S-adenosyl-L-methionine = N(1)-methyladenosine(9) in tRNA + S-adenosyl-L-homocysteine + H(+) (RHEA:43148)
Comments:
- The enzyme from Sulfolobus acidocaldarius specifically methylates adenine(9) in tRNA.
- The bifunctional enzyme from Thermococcus kodakaraensis also catalyzes the methylation of guanine(9) in tRNA (cf. EC 2.1.1.221).
- Formerly EC 2.1.1.36.

Swiss-Prot proteins (7 in 7 organisms):
- Bos taurus (Bovine): TRMT10C (Q2KI45)
- Homo sapiens (Human): TRMT10C (Q7L0Y3)
- Mus musculus (Mouse): Trmt10c (Q3UFY8)
- Rattus norvegicus (Rat): Trmt10c (Q5U2R4)
- Sulfolobus acidocaldarius (strain ATCC 33909 / DSM 639 / JCM 8929 / NBRC 15157 / NCIMB 11770): Saci_1677 (Q4J894)
- Thermococcus kodakarensis (strain ATCC BAA-918 / JCM 12380 / KOD1) (Pyrococcus kodakaraensis (strain KOD1)): TK0422 (Q5JD38)
- Xenopus tropicalis (Western clawed frog) (Silurana tropicalis): trmt10c (A4IHS0)
